3-KETOACYL-COA (cpd22026) in ModelSEED biochemistry

formula C25H35N7O18P3RS, charge -4

Synonyms: a 2,3,4-saturated 3-ketoacyl-CoA; a 2,3,4-saturated 3-oxoacyl-CoA; a 2,3,4-saturated beta-ketoacyl-CoA; a long-chain 3-ketoacyl-CoA; a long-chain 3-oxoacyl-CoA; a long-chain beta-ketoacyl-CoA

MetaCyc 3-KETOACYL-COA, Long-Chain-oxoacyl-CoAs

Formed in:
- NAD + L-3-HYDROXYACYL-COA <=> NADH + H+ + 3-KETOACYL-COA (rxn16867, EC 1.1.1.211, 1.1.1.35)
- Succinyl-CoA + 3-Oxo acid <=> Succinate + 3-KETOACYL-COA (rxn17769, EC 2.8.3.5)
- Acetyl-CoA + Saturated-Fatty-Acyl-CoA <=> CoA + 3-KETOACYL-COA (rxn19961, EC 2.3.1.16)
- NADP + D-3-HYDROXYACYL-COA <=> NADPH + H+ + 3-KETOACYL-COA (rxn23529, EC 1.1.1.36)
- Malonyl-CoA + Fatty-Acyl-CoA <=> CoA + CO2 + 3-KETOACYL-COA (rxn28354, EC 2.3.1.-)
- NAD + D-3-HYDROXYACYL-COA <=> NADH + H+ + 3-KETOACYL-COA (rxn44929)
Consumed in:
- H2O + 3-KETOACYL-COA <=> CoA + H+ + 3-Oxo acid (rxn23505, EC 3.1.2.-)